Organism: Saccharomyces cerevisiae S288C
EC: 5.4.2.2
Location: Cytoplasm
General function: Involved in intramolecular transferase activity, phosphotransferases
Specific function: This enzyme participates in both the breakdown and synthesis of glucose. Can also act on mannose

## Pathways
Amino sugar and nucleotide sugar metabolism (PW002413); Leloir Pathway (PW002397); Starch and sucrose metabolism (PW002481); Amino sugar and nucleotide sugar metabolism (ec00520); Galactose metabolism (ec00052); Glycolysis / Gluconeogenesis (ec00010); Pentose phosphate pathway (ec00030); Purine metabolism (ec00230)

## Reactions
Glucose 1-phosphate => Glucose 6-phosphate
Beta-D-Glucose 6-phosphate <=> Glucose 1-phosphate
Glucose 1-phosphate <=> aldehydo-D-glucose 6-phosphate
Ribose 1-phosphate <=> alpha-D-ribose 5-phosphate

## Metabolites
Ribose 1-phosphate; Glucose 1-phosphate; Beta-D-Glucose 6-phosphate; aldehydo-D-glucose 6-phosphate; alpha-D-ribose 5-phosphate; Glucose 6-phosphate

## Gene Ontology
Function: catalytic activity; binding; ion binding; cation binding; metal ion binding; magnesium ion binding; isomerase activity; intramolecular transferase activity; intramolecular transferase activity, phosphotransferases
Process: metabolic process; primary metabolic process; carbohydrate metabolic process

## References
PMID 8119301, PMID 8196765, PMID 14562106, PMID 15665377, PMID 17330950, PMID 17563356, PMID 18407956

Protein: Phosphoglucomutase-1 (PGM1, YKL127W, UniProt P33401); also called PGM 1, Glucose phosphomutase 1